MNXR155814: reaction in the MetaNetX namespace

Reaction: 4-aminobenzoate + (7,8-dihydropterin-6-yl)methyl diphosphate = 7,8-dihydropteroate
Not balanced or not checked.
Compounds:
- 4-aminobenzoate (MNXM421; chebi:17836), C7H6NO2, charge -1, SMILES NC1=CC=C(C(=O)[O-])C=C1
- (7,8-dihydropterin-6-yl)methyl diphosphate (MNXM727068; chebi:72950), C7H8N5O8P2, charge -3, SMILES NC1=NC2=C(N=C(COP(=O)([O-])OP(=O)([O-])[O-])CN2)C(=O)N1
- 7,8-dihydropteroate (MNXM722728; chebi:17839), C14H13N6O3, charge -1, SMILES NC1=NC2=C(N=C(CNC3=CC=C(C(=O)[O-])C=C3)CN2)C(=O)N1

The same reaction in each source database:
- BiGG DHPSSS: Dihydropteroate = 4-Aminobenzoate + 2 Amino 4 hydroxy 6 hydroxymethyl 7 8 dihydropteridine diphosphate C7H8N5O8P2
